Cdk8 (MGI:MGI:1196224)
GO-CAM causal activity model. Organism: Mus musculus.

Other statements:
- Cdk8 (located in nucleolus) [sequence orthology: PMID 22869755]
- Cdk8 (located in nucleus) [sequence orthology: PMID 16109376]
- Cdk8 (part of mediator complex) [direct assay: PMID 15340084]
- Cdk8 (part of protein-containing complex) [sequence orthology: PMID 22869755]